Reaction class: C2y-C2y:O1a+*-*+X:C2x+C5x-C2x+C5x
KEGG reaction class RC03586 (atom-type changes at the reaction centre, the different atoms and the matched atoms)

Substrate-product pairs
* 2,6-Dichloro-p-benzoquinone / 2-Chloro-6-hydroxy-1,4-benzoquinone

Reactions
* 2,6-Dichloro-p-benzoquinone + H2O <=> 2-Chloro-6-hydroxy-1,4-benzoquinone + Cl- (R13142)
